Reaction: NADH + 9Z,12Z,15E-octadecatrienoic acid = cis-9-octadecenal + NAD(+) + H2O
Not balanced or not checked.
Compounds:
- NADH (MNXM10; chebi:57945), C21H27N7O14P2, charge -2, SMILES NC(=O)C1=CN([C@@H]2O[C@H](COP(=O)([O-])OP(=O)([O-])OC[C@H]3O[C@@H](N4C=NC5=C4N=CN=C5N)[C@H](O)[C@@H]3O)[C@@H](O)[C@H]2O)C=CC1
- 9Z,12Z,15E-octadecatrienoic acid (MNXM174267; chebi:180188), C18H30O2, charge 0, SMILES CC/C=C/C/C=C\C/C=C\CCCCCCCC(=O)O
- cis-9-octadecenal (MNXM737572; metacycM:CPD-12667), C18H34O, charge 0, SMILES CCCCCCCC/C=C\CCCCCCCC=O
- NAD(+) (MNXM8; chebi:57540), C21H26N7O14P2, charge -1, SMILES NC(=O)C1=CC=C[N+]([C@@H]2O[C@H](COP(=O)([O-])OP(=O)([O-])OC[C@H]3O[C@@H](N4C=NC5=C4N=CN=C5N)[C@H](O)[C@@H]3O)[C@@H](O)[C@H]2O)=C1
- H2O (WATER; mnx:WATER), H2O, charge 0, SMILES [H]O[H]

The same reaction in each source database:
- ModelSEED: H2O + NAD + 9-octadecenal = NADH + 6 H+ + (Z,Z)-9,12-Octadecadienoic acid

Names: aldehyde dehydrogenase [NAD(P)+]; ALDEHYDE-DEHYDROGENASE-NADORNOP+-RXN.c.metaexp.CPD-10245_CPD-12667_NAD_NADH; ALDH; aldehyde:NAD(P)+ oxidoreductase; aldehyde dehydrogenase [NAD(P)(+)]
EC numbers: 1.2.1.5 (aldehyde dehydrogenase [NAD(P)(+)])
Source identifiers: ModelSEED rxn36409
MetaNetX MNXR181726
